Enzyme class EC 2.1.5.-: Transferases > Transferring one-carbon groups > Methylenetransferases

Members:

- EC 2.1.5.1: sesamin methylene transferase. (1) (+)-sesamin + (6S)-5,6,7,8-tetrahydrofolyl-(gamma-L-Glu)(n) = (+)-sesamin monocatechol + (6R)-5,10-methylenetetrahydrofolyl-(gamma-L-Glu)(n). (2) (+)-sesamin monocatechol + (6S)-5,6,7,8-tetrahydrofolyl-(gamma-L-Glu)(n) = (+)-sesamin dicatechol + (6R)-5,10-methylenetetrahydrofolyl-(gamma-L-Glu)(n)
